Organism: Homo sapiens
Location: Endoplasmic reticulum membrane; Multi-pass membrane protein
General function: Involved in phosphatidylserine metabolic process
Specific function: Enhances the incorporation of serine into phosphatidylserine and sphingolipids. May play a role in providing serine molecules for the formation of myelin glycosphingolipids in oligodendrocytes
Domains: Serinc (PF03348)

Associated metabolites
PS(16:0/16:0); PS(18:0/18:1(9Z)); PS(18:0/20:0); PS(18:0/20:4(8Z,11Z,14Z,17Z)); PS(18:0/22:5(7Z,10Z,13Z,16Z,19Z)); PS(18:0/22:6(4Z,7Z,10Z,13Z,16Z,19Z)); PS(14:0/14:0); PS(14:0/14:1(9Z)); PS(14:0/16:0); PS(14:0/16:1(9Z)); PS(14:0/18:0); PS(14:0/18:1(9Z)); PS(14:0/18:2(9Z,12Z)); PS(14:0/18:3(9Z,12Z,15Z)); PS(14:0/20:3(8Z,11Z,14Z)); PS(14:0/20:4(5Z,8Z,11Z,14Z)); PS(14:0/22:6(4Z,7Z,10Z,13Z,16Z,19Z)); PS(14:1(9Z)/14:0); PS(14:1(9Z)/14:1(9Z)); PS(14:1(9Z)/16:0); PS(14:1(9Z)/16:1(9Z)); PS(14:1(9Z)/18:0); PS(14:1(9Z)/18:1(9Z)); PS(14:1(9Z)/18:2(9Z,12Z)); PS(14:1(9Z)/18:3(9Z,12Z,15Z)); PS(14:1(9Z)/20:3(8Z,11Z,14Z)); PS(14:1(9Z)/20:4(5Z,8Z,11Z,14Z)); PS(14:1(9Z)/22:6(4Z,7Z,10Z,13Z,16Z,19Z)); PS(16:0/14:0); PS(16:0/14:1(9Z)); PS(16:0/16:1(9Z)); PS(16:0/18:0); PS(16:0/18:1(9Z)); PS(16:0/18:2(9Z,12Z)); PS(16:0/18:3(9Z,12Z,15Z)); PS(16:0/20:3(8Z,11Z,14Z)); PS(16:0/20:4(5Z,8Z,11Z,14Z)); PS(16:0/22:6(4Z,7Z,10Z,13Z,16Z,19Z)); PS(16:1(9Z)/14:0); PS(16:1(9Z)/14:1(9Z)); PS(16:1(9Z)/16:0); PS(16:1(9Z)/16:1(9Z)); PS(16:1(9Z)/18:0); PS(16:1(9Z)/18:1(9Z)); PS(16:1(9Z)/18:2(9Z,12Z)); PS(16:1(9Z)/18:3(9Z,12Z,15Z)); PS(16:1(9Z)/20:3(8Z,11Z,14Z)); PS(16:1(9Z)/20:4(5Z,8Z,11Z,14Z)); PS(16:1(9Z)/22:6(4Z,7Z,10Z,13Z,16Z,19Z)); PS(18:0/14:0); PS(18:0/14:1(9Z)); PS(18:0/16:0); PS(18:0/16:1(9Z)); PS(18:0/18:0); PS(18:0/18:2(9Z,12Z)); PS(18:0/18:3(9Z,12Z,15Z)); PS(18:0/20:3(8Z,11Z,14Z)); PS(18:0/20:4(5Z,8Z,11Z,14Z)); PS(18:1(9Z)/14:0); PS(18:1(9Z)/14:1(9Z)); PS(18:1(9Z)/16:0); PS(18:1(9Z)/16:1(9Z)); PS(18:1(9Z)/18:0); PS(18:1(9Z)/18:1(9Z)); PS(18:1(9Z)/18:2(9Z,12Z)); PS(18:1(9Z)/18:3(9Z,12Z,15Z)); PS(18:1(9Z)/20:3(8Z,11Z,14Z)); PS(18:1(9Z)/20:4(5Z,8Z,11Z,14Z)); PS(18:1(9Z)/22:6(4Z,7Z,10Z,13Z,16Z,19Z)); PS(18:2(9Z,12Z)/14:0); PS(18:2(9Z,12Z)/14:1(9Z)); PS(18:2(9Z,12Z)/16:0); PS(18:2(9Z,12Z)/16:1(9Z)); PS(18:2(9Z,12Z)/18:0); PS(18:2(9Z,12Z)/18:1(9Z)); PS(18:2(9Z,12Z)/18:2(9Z,12Z)); PS(18:2(9Z,12Z)/18:3(9Z,12Z,15Z)); PS(18:2(9Z,12Z)/20:3(8Z,11Z,14Z)); PS(18:2(9Z,12Z)/20:4(5Z,8Z,11Z,14Z)); PS(18:2(9Z,12Z)/22:6(4Z,7Z,10Z,13Z,16Z,19Z)); PS(18:3(9Z,12Z,15Z)/14:0); PS(18:3(9Z,12Z,15Z)/14:1(9Z)); PS(18:3(9Z,12Z,15Z)/16:0); PS(18:3(9Z,12Z,15Z)/16:1(9Z)); PS(18:3(9Z,12Z,15Z)/18:0); PS(18:3(9Z,12Z,15Z)/18:1(9Z)); PS(18:3(9Z,12Z,15Z)/18:2(9Z,12Z)); PS(18:3(9Z,12Z,15Z)/18:3(9Z,12Z,15Z)); PS(18:3(9Z,12Z,15Z)/20:3(8Z,11Z,14Z)); PS(18:3(9Z,12Z,15Z)/20:4(5Z,8Z,11Z,14Z)); PS(18:3(9Z,12Z,15Z)/22:6(4Z,7Z,10Z,13Z,16Z,19Z)); PS(20:3(8Z,11Z,14Z)/14:0); PS(20:3(8Z,11Z,14Z)/14:1(9Z)); PS(20:3(8Z,11Z,14Z)/16:0); PS(20:3(8Z,11Z,14Z)/16:1(9Z)); PS(20:3(8Z,11Z,14Z)/18:0); PS(20:3(8Z,11Z,14Z)/18:1(9Z)); PS(20:3(8Z,11Z,14Z)/18:2(9Z,12Z)); PS(20:3(8Z,11Z,14Z)/18:3(9Z,12Z,15Z)); PS(20:3(8Z,11Z,14Z)/20:3(8Z,11Z,14Z)); PS(20:3(8Z,11Z,14Z)/20:4(5Z,8Z,11Z,14Z)); PS(20:3(8Z,11Z,14Z)/22:6(4Z,7Z,10Z,13Z,16Z,19Z)); PS(20:4(5Z,8Z,11Z,14Z)/14:0); PS(20:4(5Z,8Z,11Z,14Z)/14:1(9Z)); PS(20:4(5Z,8Z,11Z,14Z)/16:0); PS(20:4(5Z,8Z,11Z,14Z)/16:1(9Z)); PS(20:4(5Z,8Z,11Z,14Z)/18:0); PS(20:4(5Z,8Z,11Z,14Z)/18:1(9Z)); PS(20:4(5Z,8Z,11Z,14Z)/18:2(9Z,12Z)); PS(20:4(5Z,8Z,11Z,14Z)/18:3(9Z,12Z,15Z)); PS(20:4(5Z,8Z,11Z,14Z)/20:3(8Z,11Z,14Z)); PS(20:4(5Z,8Z,11Z,14Z)/20:4(5Z,8Z,11Z,14Z)); PS(20:4(5Z,8Z,11Z,14Z)/22:6(4Z,7Z,10Z,13Z,16Z,19Z)); PS(22:6(4Z,7Z,10Z,13Z,16Z,19Z)/14:0); PS(22:6(4Z,7Z,10Z,13Z,16Z,19Z)/14:1(9Z)); PS(22:6(4Z,7Z,10Z,13Z,16Z,19Z)/16:0); PS(22:6(4Z,7Z,10Z,13Z,16Z,19Z)/16:1(9Z)); PS(22:6(4Z,7Z,10Z,13Z,16Z,19Z)/18:0); PS(22:6(4Z,7Z,10Z,13Z,16Z,19Z)/18:1(9Z)); PS(22:6(4Z,7Z,10Z,13Z,16Z,19Z)/18:2(9Z,12Z)); PS(22:6(4Z,7Z,10Z,13Z,16Z,19Z)/18:3(9Z,12Z,15Z)); PS(22:6(4Z,7Z,10Z,13Z,16Z,19Z)/20:3(8Z,11Z,14Z)); PS(22:6(4Z,7Z,10Z,13Z,16Z,19Z)/20:4(5Z,8Z,11Z,14Z)); PS(22:6(4Z,7Z,10Z,13Z,16Z,19Z)/22:6(4Z,7Z,10Z,13Z,16Z,19Z))

Gene Ontology
Component: cell part; membrane

References
PMID 15489334, PMID 12688535

Protein: Serine incorporator 5 (gene SERINC5, UniProt Q86VE9, HMDBP10990, locus 5q14.1)